Reaction: 5,6-trans-vitamin D3 (MNXM1364325) + a reduced flavin (MNXM728238) + O2 (MNXM735438) = calcidiol (MNXM1371241) + an oxidized flavin (MNXM729100) + H2O (WATER)
Not balanced or not checked.
Compounds:
- 5,6-trans-vitamin D3 (MNXM1364325; chebi:145213), C27H44O, charge 0, SMILES C=C1CC[C@H](O)C/C1=C\C=C1/CCC[C@]2(C)[C@@H]([C@H](C)CCCC(C)C)CC[C@@H]12
- a reduced flavin (MNXM728238; chebi:62787), C12H11N4O2*, charge 0, SMILES [*]N1C2=CC(C)=C(C)C=C2NC2=C1NC(=O)NC2=O
- O2 (MNXM735438; chebi:15379), O2, charge 0, SMILES O=O
- calcidiol (MNXM1371241; metacycM:CALCIDIOL), C27H44O2, charge 0, SMILES C=C1CC[C@H](O)C/C1=C\C=C1/CCC[C@]2(C)[C@@H]([C@H](C)CCCC(C)(C)O)CC[C@@H]12
- an oxidized flavin (MNXM729100; chebi:60531), C12H8N4O2*, charge -1, SMILES [*]N1C2=CC(C)=C(C)C=C2N=C2C(=O)[N-]C(=O)N=C21
- H2O (WATER; mnx:WATER), H2O, charge 0, SMILES [H]O[H]

The same reaction in each source database:
- MetaCyc: vitamin D3 + a reduced [NADPH-hemoprotein reductase] + dioxygen => calcidiol + an oxidized [NADPH-hemoprotein reductase] + H2O

Names: vitamin D 25-hydroxylase
EC numbers: 1.14.14.24 (vitamin D 25-hydroxylase)
Source identifiers: MetaCyc RXN-9829
MetaNetX MNXR123015
